Dry eye disease
KEGG disease H01641
Also called: Keratoconjunctivitis sicca
Category: Nervous system disease

Dry eye disease (also called keratoconjunctivitis sicca) is multifactorial disease of the tears, lids, and ocular surface which can result in symptoms of discomfort and/or visual disturbance and/or tear film instability with the potential for damage to the ocular surface. It is accompanied by increased osmolarity of the tear film and subacute inflammation of the ocular surface. Dry eye disease is subdivided into two forms, aqueous insufficiency (tear deficiency) and hyperevaporative (increased evaporation). However, mixed forms are common. Aqueous insufficiency is divided into two main groups: Sjogren's syndrome-related dry eye and non-Sjogren's syndrome-related dry eye. Dry eye in Sjogren's syndrome (an autoimmune disease) is often severe and requires more aggressive treatment. Evapourative dry eye is most commonly a result of meibomian gland dysfunction. Tests used to diagnose dry eye disease and to assess efficacy of treatments in clinical trials include the following: measurement of tear film break-up time (the interval between the individual's last complete blink and the break up of the tear film) using fluorescein (shortened in dry eye disease), evaluation of tear quantity with Schirmer's test (using a strip of filter paper placed under the lower eyelid), assessment of corneal and conjunctival epithelium integrity using stains and dyes, and evaluation of meibomian glands. Artificial tears of various kinds are recommended if the symptoms are mild. Lid hygiene is helpful in the treatment of hyperevaporative dry eye, while collagen or silicon plugs can be used for partial occlusion of the efferent lacrimal ducts to treat severe hyposecretory dry eye. The benefit of long-term topical anti-inflammatory treatment of moderate or severe dry eye disease with corticosteroids or cyclosporine A eye drops has been documented in clinical trials on a high evidence level. Orally administered tetracycline derivatives and omega-3 or omega-6 fatty acids are also used.

## Drugs
- Cyclosporine
- Varenicline tartrate
- Lifitegrast
- Hydroxypropyl cellulose
- Perfluorohexyloctane

## Classification
- Human diseases in ICD-11 classification > 09 Diseases of the visual system > Disorders of the eyeball anterior segment > Disorders of the cornea > 9A79  Keratoconjunctivitis sicca

## Cross-references
- ICD-11: 9A79
- MeSH: D015352

## References
- Messmer EM. The pathophysiology, diagnosis, and treatment of dry eye disease. Dtsch Arztebl Int 112:71-81; quiz 82 (2015) PMID:25686388 [description, drug]
- The management of dry eye. BMJ 353:i2333 (2016) doi:10.1136/bmj.i2333
